Passive immunotherapy strategies to treat Huntington’s disease
Passive immunotherapies for central nervous system disorders – current delivery challenges and new approaches. Niyanta N. Kumar, et al. Bioconjug Chem. ;29(12):3937-3966. PMC7234797, F10

Huntington’s disease (HD) pathology is characterized by the intracellular accumulation and aggregation of the mutant huntingtin protein (mHTT), which results in subsequent cell death, and the spread of pathology due to cell-to-cell transmission of extracellular mHTT. Other hallmarks of HD pathology include pro-inflammatory signals (e.g., SEM4D/plexinB1 signaling pathway), and down-regulation of cell survival/neurotrophic signals (e.g., BDNF/TrkB signaling pathway). HD progression may potentially be blocked by passive immunotherapy strategies that target one or more aspects of this pathology. For example, anti-HTT antibodies (e.g., intrabodies) may be used to target intracellular mHTT. It is important to note that anti-HTT intrabodies typically bind to both normal HTT and mHTT. The ratio of mHTT to normal HTT is indicative of HD pathology and mHTT mRNA transcripts were found to exceed normal HTT in the cortex and striatum of nearly 75% patients in an HD clinical study . The increase in mHTT compared to normal HTT may be attributed to increased transcription of the mHTT allele, or decreased clearance of mHTT, or both . Therefore, engineering antibodies that recognize and bind with higher affinity to mHTT than normal HTT may be important since an equimolar inhibition of mHTT and normal HTT may increase the mHTT to normal HTT ratio . Additionally, normal HTT is thought to play a role in promoting cell survival and depleting it may further exacerbate disease pathology and clinical outcome .

Automatic matches of the figure's words to Homo sapiens gene names (unchecked): NTRK2, BDNF, HTT
